# Sulfobromophthalein
KEGG compound C11363

[Properties]
  Formula: C20H10Br4O10S2
  Exact mass: 789.6449
  Mol weight: 794.04

[Pathways]
  Bile secretion (map04976)

[Comment]
  Same as: D08548

[Cross-references]
  CAS: 297-83-6
  PubChem: 13538
  ChEBI: 63836
  PDB-CCD: BSP[PDBj]
  NIKKAJI: J107.144K
